Ortholog: glutamyl aminopeptidase
KEGG ortholog K01261
Symbol: pepA
EC: 3.4.11.7

Functional classification
- KEGG Orthology (KO) > Brite Hierarchies > Protein families: metabolism > Peptidases and inhibitors
- Enzymes > 3. Hydrolases > 3.4  Acting on peptide bonds (peptidases) > 3.4.11  Aminopeptidases > 3.4.11.7  glutamyl aminopeptidase
- Peptidases and inhibitors > Metallo peptidases > Family M42: glutamyl aminopeptidase family

Cross-references
- COG: COG1363
- GO: 0004177

References
- l'Anson KJ et al. A non-essential glutamyl aminopeptidase is required for optimal growth of Lactococcus lactis MG1363 in milk. Microbiology 141 ( Pt 11):2873-81 (1995) PMID:8535515
